Vascular endothelial growth factor receptor 1 (gene FLT1, UniProt P17948, HMDBP01462, locus 13q12); also called FLT-1, Fms-like tyrosine kinase 1, Tyrosine-protein kinase FRT, Tyrosine-protein kinase receptor FLT, VEGFR-1, Vascular permeability factor receptor

Organism: Homo sapiens
Type: enzyme
EC: 2.7.10.1
Location: Membrane; Single-pass type I membrane protein; Isoform sFlt1:Secreted
General function: Involved in protein kinase activity
Specific function: Receptor for VEGF, VEGFB and PGF. Has a tyrosine-protein kinase activity. The VEGF-kinase ligand/receptor signaling system plays a key role in vascular development and regulation of vascular permeability. Isoform SFlt1 may have an inhibitory role in angiogenesis
Domains: Pkinase_Tyr (PF07714), I-set (PF07679)

Associated metabolites:
Sunitinib (PMID 14654525, 17367763); Adenosine triphosphate; ADP; Diacylglycerol

Pathways:
Bevacizumab Action Pathway (SMP00420)

Gene Ontology:
Component: cell part; membrane; membrane part; intrinsic to membrane; integral to membrane; integral to plasma membrane
Function: binding; catalytic activity; transferase activity; transferase activity, transferring phosphorus-containing groups; kinase activity; nucleoside binding; purine nucleoside binding; adenyl nucleotide binding; adenyl ribonucleotide binding; atp binding; protein binding; protein kinase activity; protein tyrosine kinase activity; transmembrane receptor protein tyrosine kinase activity; growth factor binding; vascular endothelial growth factor receptor activity
Process: metabolic process; cellular metabolic process; phosphorus metabolic process; phosphate metabolic process; signaling; signaling pathway; cell surface receptor linked signaling pathway; phosphorylation; protein amino acid phosphorylation; peptidyl-tyrosine phosphorylation; enzyme linked receptor protein signaling pathway; transmembrane receptor protein tyrosine kinase signaling pathway; vascular endothelial growth factor receptor signaling pathway

References:
PMID 14702039, PMID 15489334, PMID 18083107, PMID 17344846, PMID 2158038, PMID 8248162, PMID 3040650, PMID 9722576, PMID 10543948